Oxidative Phosphorylation--Chen Yange in an organism that the file does not name
Subsystem of OptFlux repository model iAK692, a genome-scale metabolic model of an organism that the file does not name. It holds 2 reactions.

1. SP0687
   NADH + 0.5 O2 + 2.5 ADP + 2.5 phosphate + 3.5 H+ => 3.5 H2O + NAD+ + 2.5 ATP  (cytosol) Closed in the default model.

2. SP0688
   FADH2 + 0.5 O2 + 1.5 ADP + 1.5 phosphate + 2.5 H+ => 2.5 H2O + FAD + 1.5 ATP  (cytosol) Closed in the default model.